Acaa1a (MGI:MGI:2148491)
Organism: Mus musculus
Type: Gene Ontology causal activity model

Annotated activities:
- Acaa1a has acetyl-CoA C-acetyltransferase activity [PMID 11461119]
- Acaa1a acts causally upstream of or within fatty acid metabolic process [PMID 11461119]
Other statements:
- Acaa1a (located in mitochondrion) [PMID 18614015]
- Acaa1a (located in peroxisome) [PMID 11461119]